MNXR201487: reaction in the MetaNetX namespace

Reaction: S-adenosyl-L-homocysteine + H(+) + 1,2-di-(9Z-octadecenoyl)-sn-glycero-3-phospho-N-methylethanolamine = S-adenosyl-L-methionine + 1,2-di-(9Z-octadecenoyl)-sn-glycero-3-phosphoethanolamine
Mass and charge balanced.
Compounds:
- S-adenosyl-L-homocysteine (MNXM1102167; chebi:57856), C14H20N6O5S, charge 0, SMILES NC1=NC=NC2=C1N=CN2[C@@H]1O[C@H](CSCC[C@H]([NH3+])C(=O)[O-])[C@@H](O)[C@H]1O
- H(+) (MNXM1; mnx:PROTON), H, charge 1, SMILES [H+]
- 1,2-di-(9Z-octadecenoyl)-sn-glycero-3-phospho-N-methylethanolamine (MNXM72986; chebi:85679), C42H80NO8P, charge 0, SMILES CCCCCCCC/C=C\CCCCCCCC(=O)OC[C@H](COP(=O)([O-])OCC[NH2+]C)OC(=O)CCCCCCC/C=C\CCCCCCCC
- S-adenosyl-L-methionine (MNXM1363767; chebi:59789), C15H23N6O5S, charge 1, SMILES C[S+](CC[C@H]([NH3+])C(=O)[O-])C[C@H]1O[C@@H](N2C=NC3=C2N=CN=C3N)[C@H](O)[C@@H]1O
- 1,2-di-(9Z-octadecenoyl)-sn-glycero-3-phosphoethanolamine (MNXM737425; chebi:74986), C41H78NO8P, charge 0, SMILES CCCCCCCC/C=C\CCCCCCCC(=O)OC[C@H](COP(=O)([O-])OCC[NH3+])OC(=O)CCCCCCC/C=C\CCCCCCCC

The same reaction in each source database:
- Rhea 70619: 1,2-di-(9Z-octadecenoyl)-sn-glycero-3-phosphoethanolamine + S-adenosyl-L-methionine = 1,2-di-(9Z-octadecenoyl)-sn-glycero-3-phospho-N-methylethanolamine + S-adenosyl-L-homocysteine + H(+)
